SRSF7: pathway-derived functional interactions
Reactome functional interaction network. Organism: Homo sapiens.

SRSF7 acts on [catalysis, same complex, shared input] ACIN1, AQR, BCAS2, BUD13, BUD31, C9ORF78, CACTIN, CASC3, CCAR1, CCDC12, CDC40, CDC5L, CHERP, CRNKL1, CTNNBL1, CWC15, CWC22, CWC25, CWC27, DDX41, DDX42, DDX46, DHX16, DHX35, DHX38, DHX8, DNAJC8, EIF4A3, FAM32A, FAM50A, GPATCH1, GPKOW, HSPA8, ISY1, LENG1, MAGOH, MAGOHB, MFAP1, NKAP, NSRP1, NXF1, NXF2, NXT1, PHF5A, PLRG1, PNN, PPIE, PPIG, PPIL1, PPIL2, PPIL3, PPIL4, PPP1R8, PPWD1, PRCC, PRKRIP1, PRPF18, PRPF19, PRPF38A, PUF60, RBM17, RBM22, RBM5, RBM8A, RBMX2, RNF113A, RNPS1, SAP18, SDE2, SF3A1, SF3A2, SF3A3, SF3B1, SF3B2, SF3B3, SF3B4, SF3B5, SF3B6, SLU7, SMNDC1, SNIP1, SNRPA1, SNRPB2, SNRPN, SNW1, STEEP1, SYF2, TCERG1, U2SURP, UBL5, UPF3B, WBP4, WDR70, XAB2, YJU2, ZMAT2, ZNF830.
SRSF7 acts on [catalysis, shared input] CWF19L2, GCFC2, TFIP11.
SRSF7 acts on and is acted on by [catalysis, same complex, shared input] DHX15, PQBP1, SNRPB, SNRPD1, SNRPD2, SNRPD3, SNRPE, SNRPF, SNRPG, WBP11.
SRSF7 is acted on by [activation, shared input] AAAS, NDC1, NUP107, NUP133, NUP153, NUP155, NUP160, NUP188, NUP205, NUP210, NUP214, NUP35, NUP37, NUP42, NUP43, NUP50, NUP54, NUP58, NUP62, NUP85, NUP88, NUP93, NUP98, POM121, POM121C, RAE1, RANBP2, SEC13, SEH1L, TPR.
SRSF7 is acted on by [catalysis, same complex, shared input] CLP1, CPSF6, CPSF7, NUDT21, PCF11.
SRSF7 is functionally linked, without direction, to [same complex, shared input] ALYREF, CHTOP, DDX23, DDX39A, DDX39B, DDX5, DHX9, EFTUD2, GTF2F1, GTF2F2, HTATSF1, IK, LSM2, LSM3, LSM4, LSM5, LSM6, LSM7, LSM8, LUC7L3, MTREX, NCBP1, NCBP2, PDCD7, POLDIP3, POLR2A, POLR2B, POLR2C, POLR2D, POLR2E, POLR2F, POLR2G, POLR2H, POLR2I, POLR2J, POLR2K, POLR2L, PPIH, PRP4K, PRPF3, PRPF31, PRPF4, PRPF40A, PRPF6, PRPF8, RBM25, RBM39, RBM42, RBM7, RNPC3, SARNP, SART1, SF1, SMU1, SNRNP200, SNRNP25, SNRNP27, SNRNP35, SNRNP40, SNRNP48, SNRNP70, SNRPA, SNRPC, SNU13, SRRM1, SRRM2, SRRT, SRSF1, SRSF2, SRSF6, SUGP1, THOC1, THOC2, THOC3, THOC5, THOC6, THOC7, TXNL4A, U2AF1, U2AF1L4, U2AF2, USP39, YBX1, ZC3H11A, ZCRB1, ZMAT5, ZRSR2.
SRSF7 is functionally linked, without direction, to [same complex] CD2BP2, CPSF1, CPSF2, CPSF3, CPSF4, CSTF1, CSTF2, CSTF2T, CSTF3, ELAVL1, ELAVL2, FIP1L1, FUS, HNRNPA0, HNRNPA1, HNRNPA2B1, HNRNPA3, HNRNPC, HNRNPD, HNRNPF, HNRNPH1, HNRNPH2, HNRNPK, HNRNPL, HNRNPM, HNRNPR, HNRNPU, HNRNPUL1, PABPN1, PAPOLA, PCBP1, PCBP2, PTBP1, RBMX, SRSF11, SRSF3, SRSF4, SRSF5, SRSF9, SYMPK, WDR33.